Compound: [(1->4)-beta-D-Glucosyl]n-(1->4)-D-glucono-1,5-lactone
KEGG compound C21626

## Reactions
  Cellulose(n+m) + Reduced acceptor + Oxygen <=> [(1->4)-beta-D-Glucosyl]n-(1->4)-D-glucono-1,5-lactone + Cellulose(m) + Acceptor + H2O (R11745, EC 1.14.99.54)
